Cell type: Root stele, root
Species: Oryza sativa
Database: GreenCells
Tissue: root

Markers from single-cell data (lncRNA) (39):
- OSAT_LNC000579
- XLOC_000853
- OSAT_LNC000789
- XLOC_000001
- XLOC_001766
- OSAT_LNC000524
- OSAT_LNC001556
- XLOC_001002
- LOC_Os11r13132
- OSAT_LNC000507
- XLOC_001057
- OSAT_LNC000050
- XLOC_001146
- OSAT_LNC001862
- OSAT_LNC000436
- XLOC_002350
- OSAT_LNC000130
- XLOC_000710
- XLOC_001613
- OSAT_LNC001578
- OSAT_LNC001233
- OSAT_LNC000157
- OSAT_LNC000109
- OSAT_LNC000659
- XLOC_000451
- LOC_Os04r24515
- OSAT_LNC000862
- OSAT_LNC000102
- XLOC_000524
- XLOC_002234
- OSAT_LNC001919
- OSAT_LNC000432
- OSAT_LNC001135
- XLOC_002051
- OSAT_LNC001563
- OSAT_LNC000220
- OSAT_LNC000040
- OSAT_LNC000478
- LOC_Os12r26473
